An enzyme

Reaction:
ATP + tetrahydromethanopterin + L-glutamate = ADP + phosphate + 5,6,7,8-tetrahydrosarcinapterin

Reactions in KEGG:
ATP + 5,6,7,8-Tetrahydromethanopterin + L-Glutamate <=> ADP + Orthophosphate + Tetrahydrosarcinapterin (R09594)

Substrates:
ATP; tetrahydromethanopterin; L-glutamate

Products:
ADP; phosphate; 5,6,7,8-tetrahydrosarcinapterin

Pathways:
Folate biosynthesis (map00790)

This enzyme is tetrahydrosarcinapterin synthase.
EC 6.3.2.33
Class: Ligases > Forming carbon-nitrogen bonds > Acid-D-amino-acid ligases (peptide synthases)
Systematic name: tetrahydromethanopterin:alpha-L-glutamate ligase (ADP-forming)
Also called: H4MPT:alpha-L-glutamate ligase; MJ0620; MptN protein

Comment:
This enzyme catalyses the biosynthesis of 5,6,7,8-tetrahydrosarcinapterin, a modified form of tetrahydromethanopterin found in the Methanosarcinales. It does not require K+, and does not discriminate between ATP and GTP [1].

Orthologs:
tetrahydromethanopterin:alpha-L-glutamate ligase (mptN, K15740)

History:
EC 6.3.2.33 created 2010

References:
Li H et al. Glutathione synthetase homologs encode alpha-L-glutamate ligases for methanogenic coenzyme F420 and tetrahydrosarcinapterin biosyntheses. Proc Natl Acad Sci U S A 100:9785-90 (2003) PMID:12909715
